Text mining of the figure suggests these Homo sapiens genes: BMAL1, NPAS2, CLOCK, DBP, NR1D1, TF

Caption: The circadian oscillatory activity of the heterodimer basic helix loop helix class TFs that contain BMAL1 is driven by two principal feedback loops (marked red). The downstream effector genes of the clock pathway are regulated by various output mediators that interact with distinct transcription control elements including E-boxes, CAAT-boxes, D-boxes, and ROREs (see text for more details). Regulatory mechanisms that involve altered transcription or inhibition of transcription factor activity at the protein level are marked. Note that while those regulatory mechanisms occur in the nucleus, PER/CRY heterodimers may form in the cytoplasm with PER having a stabilizing effect on CRY and promoting nuclear translocation of CRY. Also, regulated translation of many core components of the clock pathway is cytoplasmic. Such additional regulatory steps contribute to oscillating activity of the clock pathway.
Paper: Role of circadian rhythms in pathogenesis of acute CNS injuries: insights from experimental studies. Michal Hetman, et al. Exp Neurol. ;353:114080-114080. PMC10260623, F1
Pathway figure: Schematic of the clock pathway
